Drug: Homosalate (USP/INN)
KEGG drug D04450
Also called: Eusolex (TN)

[Properties]
  Formula: C16H22O3
  Exact mass: 262.1569
  Mol weight: 262.34

[Efficacy]
  Ultraviolet screen

[Cross-references]
  CAS: 118-56-9
  PubChem: 47206318
  LigandBox: D04450
  NIKKAJI: J5.301E
